EC 1.16.8.1: cob(II)yrinic acid a,c-diamide reductase (BRENDA)
Reaction: 2 cob(I)yrinic acid a,c-diamide + FMN + 2 H+ = 2 cob(II)yrinic acid a,c-diamide + FMNH2
Class: Oxidoreductases > Oxidizing metal ions > With a flavin as acceptor
Synonyms: cob(II)yrinic acid a,c-diamide reductase